# RspR regulon

Organism: Silicibacter pomeroyi DSS-3
Source: RegPrecise 3
Regulator type: Transcription factor
Regulation mode: repressor
Size: 6 genes in 2 operons
Method: comparative genomics reconstruction; positions are relative to the first gene's start codon

Regulated operons:
- uxuA-uxuB. Site: CATACTTCCATACTAGTCGG at -71 (score 5.4). Genes: uxuA (SPO1723): Mannonate dehydratase (EC 4.2.1.8); uxuB (SPO1724): D-mannonate oxidoreductase (EC 1.1.1.57).
- rspR-rspP-rspQ-rspM. Site: CCGACTAGTATGGAAGTATG at -47 (score 5.4). Genes: rspR (SPO1722): Transcriptional regulator for L-gulonate utilization, GntR family; rspP (SPO1721): L-gulonate/D-mannonate-specific TRAP-type transport system, periplasmic component; rspQ (SPO1720): L-gulonate/D-mannonate-specific TRAP-type transport system, small permease component; rspM (SPO1719): L-gulonate/D-mannonate-specific TRAP-type transport system, large permease component.

Biological process: L-gulonate utilization
Effector: L-gulonate; D-mannonate
Regulator family: GntR/Others
Regulator locus tag: SPO1722
Regulog: RspR - Rhodobacterales
